References for The Os-9 Quality Control (ERAD) Protein (Os-9) Family (TC 8.A.67)

D'Alessio, C. and N.M. Dahms. (2015). Glucosidase II and MRH-domain containing proteins in the secretory pathway. Curr. Protein. Pept. Sci. 16: 31-48.
Seaayfan, E., N. Defontaine, S. Demaretz, N. Zaarour, and K. Laghmani. (2015). OS9 interacts with NKCC2 and targets its immature form for the endoplasmic-reticulum-associated degradation pathway. J. Biol. Chem. [Epub: Ahead of Print]
Wang, Y., X. Fu, S. Gaiser, M. Köttgen, A. Kramer-Zucker, G. Walz, and T. Wegierski. (2007). OS-9 regulates the transit and polyubiquitination of TRPV4 in the endoplasmic reticulum. J. Biol. Chem. 282: 36561-36570.
Wu, X. and T.A. Rapoport. (2018). Mechanistic insights into ER-associated protein degradation. Curr. Opin. Cell Biol. 53: 22-28. [Epub: Ahead of Print]